# Mutation-inactivated PROKR2 to PROK-PRKR-Gi-ERK signaling pathway
KEGG network element N00881, Homo sapiens
Type: Variant

[Definition]
PROK1/2 -> PROKR2* -> GNAI -> ERK

[Steps]
Step 1: PROK1/2 (PROK1, PROK2) activates PROKR2*.
Step 2: PROKR2* activates GNAI (GNAI1, GNAI2, GNAI3).
Step 3: GNAI activates ERK (MAPK1, MAPK3).

[Variants]
128674v1 (PROKR2*)  PROKR2 mutations

[Genes]
PROK1; prokineticin 1 (GeneID 84432)
PROK2; prokineticin 2 (GeneID 60675)
PROKR2; prokineticin receptor 2 (GeneID 128674)
GNAI1; G protein subunit alpha i1 (GeneID 2770)
GNAI2; G protein subunit alpha i2 (GeneID 2771)
GNAI3; G protein subunit alpha i3 (GeneID 2773)
MAPK1; mitogen-activated protein kinase 1 (GeneID 5594)
MAPK3; mitogen-activated protein kinase 3 (GeneID 5595)

[Network maps]
Hypogonadotropic hypogonadism (nt06361)

[Diseases]
Hypogonadotropic hypogonadism (H00255)

[References]
Abreu AP et al. The role of prokineticins in the pathogenesis of hypogonadotropic hypogonadism. Neuroendocrinology 91:283-90 (2010) doi:10.1159/000308880
Dode C and Rondard P. PROK2/PROKR2 Signaling and Kallmann Syndrome. Front Endocrinol (Lausanne) 4:19 (2013) doi:10.3389/fendo.2013.00019
Cole LW et al. Mutations in prokineticin 2 and prokineticin receptor 2 genes in human gonadotrophin-releasing hormone deficiency: molecular genetics and clinical spectrum. J Clin Endocrinol Metab 93:3551-9 (2008) doi:10.1210/jc.2007-2654
Chen J et al. Identification and pharmacological characterization of prokineticin 2 beta as a selective ligand for prokineticin receptor 1. Mol Pharmacol 67:2070-6 (2005) doi:10.1124/mol.105.011619
